betadex
Homo sapiens, Comparative Toxicogenomics Database, MeSH C031215

Betadex affects the localization of protein:
- TFEB (PMID 28366621)

Interactions in context:
- betadex inhibits the reaction [sodium arsenite results in increased phosphorylation of AKT1 protein] (PMID 12614848)
- betadex inhibits the reaction [Lipopolysaccharides results in increased expression of DDIT3 protein] (PMID 33677747)
- betadex inhibits the reaction [SREBF2 protein results in increased expression of DDIT3 protein] (PMID 33677747)
- betadex inhibits the reaction [Lipopolysaccharides results in increased expression of HSPA5 protein] (PMID 33677747)
- betadex inhibits the reaction [SREBF2 protein results in increased expression of HSPA5 protein] (PMID 33677747)
- betadex analog promotes the reaction [ferulic acid inhibits the reaction [Paraquat results in increased expression of IL22 protein]] (PMID 37615264)
- [ferulic acid co-treated with betadex analog] inhibits the reaction [Paraquat results in increased expression of IL6 protein] (PMID 37615264)
- betadex inhibits the reaction [SREBF2 protein results in increased abundance of Cholesterol] (PMID 33677747)
- betadex analog promotes the reaction [ferulic acid inhibits the reaction [Paraquat results in increased expression of TNF protein]] (PMID 37615264)

Effects on cell and tissue processes:
- betadex inhibits the reaction [Lipopolysaccharides results in increased apoptotic process], in Endothelial Cells, Cell Line (PMID 33677747)
- betadex analog promotes the reaction [ferulic acid inhibits the reaction [Paraquat results in increased negative regulation of catalase activity]], in Lung, Fibroblasts, Cell Line (PMID 37615264)
- [ferulic acid analog co-treated with betadex] inhibits the reaction [Paraquat results in increased negative regulation of superoxide dismutase activity], in Lung, Fibroblasts, Cell Line (PMID 37615264)
- [ferulic acid co-treated with betadex analog] inhibits the reaction [Paraquat results in increased positive regulation of apoptotic process], in Lung, Fibroblasts, Cell Line (PMID 37615264)
- betadex analog promotes the reaction [ferulic acid inhibits the reaction [Paraquat results in increased positive regulation of cellular response to oxidative stress]], in Lung, Fibroblasts, Cell Line (PMID 37615264)
